Grik2
Organism: Mus musculus
Protein name: Glutamate receptor ionotropic, kainate 2

Ligands in cell-cell communication lists:
1. Cdh2 (Cadherin-2): listed by NicheNet v1; predicted
2. Glu (made or released through Gls+Slc17a6+Slc17a7+Slc17a8): listed by NeuronChatDB; Neurotransmitter
3. L-Glutamic acid: listed by MEBOCOST; metabolite receptor; PMID 30695556
4. Slc17a6+Gls: listed by CellChatDB v2; Glutamate signalling; non-protein signaling; PMID 24155668, 14612154
5. Slc17a6+Gls2: listed by CellChatDB v2; Glutamate signalling; non-protein signaling; PMID 24155668, 14612154
6. Slc17a7+Gls: listed by CellChatDB v2; Glutamate signalling; non-protein signaling; PMID 24155668, 14612154
7. Slc17a7+Gls2: listed by CellChatDB v2; Glutamate signalling; non-protein signaling; PMID 24155668, 14612154
8. Slc17a8+Gls: listed by CellChatDB v2; Glutamate signalling; non-protein signaling; PMID 24155668, 14612154
9. Slc17a8+Gls2: listed by CellChatDB v2; Glutamate signalling; non-protein signaling; PMID 24155668, 14612154
10. Slc1a1+Gls: listed by CellChatDB v2; Glutamate signalling; non-protein signaling; PMID 24155668, 14612154
11. Slc1a1+Gls2: listed by CellChatDB v2; Glutamate signalling; non-protein signaling; PMID 24155668, 14612154
12. Slc1a2+Gls: listed by CellChatDB v2; Glutamate signalling; non-protein signaling; PMID 24155668, 14612154
13. Slc1a2+Gls2: listed by CellChatDB v2; Glutamate signalling; non-protein signaling; PMID 24155668, 14612154
14. Slc1a3+Gls: listed by CellChatDB v2; Glutamate signalling; non-protein signaling; PMID 24155668, 14612154
15. Slc1a3+Gls2: listed by CellChatDB v2; Glutamate signalling; non-protein signaling; PMID 24155668, 14612154
16. Slc1a6+Gls: listed by CellChatDB v2; Glutamate signalling; non-protein signaling; PMID 24155668, 14612154
17. Slc1a6+Gls2: listed by CellChatDB v2; Glutamate signalling; non-protein signaling; PMID 24155668, 14612154
18. Slc1a7+Gls: listed by CellChatDB v2; Glutamate signalling; non-protein signaling; PMID 24155668, 14612154
19. Slc1a7+Gls2: listed by CellChatDB v2; Glutamate signalling; non-protein signaling; PMID 24155668, 14612154